One subsystem of iECSP_1301, a genome-scale metabolic model of Escherichia coli O157:H7 str. TW14359: 23 reactions and 24 genes.

1. 3-deoxy-D-arabino-heptulosonate 7-phosphate synthetase, EC 2.5.1.54
   D-Erythrose 4-phosphate + H2O + Phosphoenolpyruvate -> 2-Dehydro-3-deoxy-D-arabino-heptonate 7-phosphate + Phosphate  (cytosol)
   Genes: aroF or aroG or aroH
   Rhea 14718, 14719; KEGG R01826; MetaNetX MNXR97218

2. 3-dehydroquinate synthase, EC 4.2.3.4
   2-Dehydro-3-deoxy-D-arabino-heptonate 7-phosphate -> 3-Dehydroquinate + Phosphate  (cytosol)
   Genes: aroB
   Rhea 21968, 21970; KEGG R03083; MetaNetX MNXR97447

3. 3-dehydroquinate dehydratase, irreversible, EC 4.2.1.10
   3-Dehydroquinate -> 3-Dehydroshikimate + H2O  (cytosol)
   Genes: aroD
   Rhea 21099, 21097; KEGG R03084; MetaNetX MNXR97449

4. Shikimate dehydrogenase, EC 1.1.1.25, 1.1.1.282
   3-Dehydroshikimate + H+ + NADPH <-> NADP+ + Shikimate  (cytosol)
   Genes: ydiB or aroE
   Rhea 17739, 17738; KEGG R02413; MetaNetX MNXR104378

5. Shikimate kinase, EC 2.7.1.71
   ATP + Shikimate -> ADP + H+ + Shikimate 5-phosphate  (cytosol)
   Genes: aroK or aroL
   Rhea 13121, 13122; KEGG R02412; MetaNetX MNXR104379

6. 3-phosphoshikimate 1-carboxyvinyltransferase, EC 2.5.1.19
   Phosphoenolpyruvate + Shikimate 5-phosphate <-> 5-O-(1-Carboxyvinyl)-3-phosphoshikimate + Phosphate  (cytosol)
   Genes: aroA
   Rhea 21259, 21257; KEGG R03460; MetaNetX MNXR103226

7. Chorismate synthase, EC 4.2.3.5
   5-O-(1-Carboxyvinyl)-3-phosphoshikimate -> Chorismate + Phosphate  (cytosol)
   Genes: aroC
   Rhea 21020, 21023; KEGG R01714; MetaNetX MNXR96709

8. Anthranilate synthase, EC 4.1.3.27
   Chorismate + L-Glutamine -> Anthranilate + L-Glutamate + H+ + Pyruvate  (cytosol)
   Genes: trpD and trpE
   Rhea 21734, 21733; KEGG R00986; MetaNetX MNXR95843

9. Acetyl-CoA:anthranilate acetyltransferase
   Acetyl-CoA + Anthranilate -> N-Acetylanthranilate + CoA  (cytosol)
   Genes: nhoA
   Rhea 28551, 28550; MetaNetX MNXR95213

10. Anthranilate phosphoribosyltransferase, EC 2.4.2.18
   Anthranilate + 5-Phospho-alpha-D-ribose 1-diphosphate -> Diphosphate + N-(5-Phospho-D-ribosyl)anthranilate  (cytosol)
   Genes: trpD
   Rhea 11771, 11770; KEGG R01073; MetaNetX MNXR95842

11. Phosphoribosylanthranilate isomerase (irreversible), EC 5.3.1.24
   N-(5-Phospho-D-ribosyl)anthranilate -> 1-(2-Carboxyphenylamino)-1-deoxy-D-ribulose 5-phosphate  (cytosol)
   Genes: trpC
   Rhea 21543, 21542; KEGG R03509; MetaNetX MNXR103156

12. Indole-3-glycerol-phosphate synthase, EC 4.1.1.48
   1-(2-Carboxyphenylamino)-1-deoxy-D-ribulose 5-phosphate + H+ -> C'-(3-Indolyl)-glycerol 3-phosphate + CO2 + H2O  (cytosol)
   Genes: trpC
   Rhea 23476, 23479; KEGG R03508; MetaNetX MNXR100814

13. Tryptophan synthase (indoleglycerol phosphate), EC 4.2.1.20
   C'-(3-Indolyl)-glycerol 3-phosphate + L-Serine -> Glyceraldehyde 3-phosphate + H2O + L-Tryptophan  (cytosol)
   Genes: trpA and trpB
   Rhea 10535, 10533; KEGG R02722; MetaNetX MNXR104343

14. Tryptophanase (L-tryptophan), EC 4.1.99.1
   H2O + L-Tryptophan <-> Indole + Ammonium + Pyruvate  (cytosol)
   Genes: tnaA
   Rhea 19556, 19553; KEGG R00673; MetaNetX MNXR104941

15. Tryptophan synthase (indole), EC 4.2.1.122, 4.2.1.20
   Indole + L-Serine -> H2O + L-Tryptophan  (cytosol)
   Genes: trpA and trpB
   Rhea 26436, 26435; KEGG R00674; MetaNetX MNXR104946

16. Tryptophan synthase (indoleglycerol phosphate), EC 4.1.2.8, 4.2.1.20
   C'-(3-Indolyl)-glycerol 3-phosphate -> Glyceraldehyde 3-phosphate + Indole  (cytosol)
   Genes: trpA and trpB
   Rhea 14082, 14081; KEGG R02340; MetaNetX MNXR99889

17. Phenylalanine transaminase, EC 2.6.1.57, 2.6.1.5, 2.6.1.9, 2.6.1.1
   2-Oxoglutarate + L-Phenylalanine <-> L-Glutamate + Phenylpyruvate  (cytosol)
   Genes: tyrB or aspC or ilvE
   Rhea 25153, 25155; KEGG R00694; MetaNetX MNXR126234

18. Tyrosine transaminase, EC 2.6.1.57, 2.6.1.5, 2.6.1.9, 2.6.1.1
   2-Oxoglutarate + L-Tyrosine <-> 3-(4-Hydroxyphenyl)pyruvate + L-Glutamate  (cytosol)
   Genes: tyrB or aspC
   Rhea 15094, 15096; KEGG R00734; MetaNetX MNXR105000

19. Chorismate mutase, EC 5.4.99.5
   Chorismate -> Prephenate  (cytosol)
   Genes: pheA or tyrA
   Rhea 13897, 13899; KEGG R01715; MetaNetX MNXR96708

20. Prephenate dehydrogenase, EC 1.3.1.12
   NAD+ + Prephenate -> 3-(4-Hydroxyphenyl)pyruvate + CO2 + NADH  (cytosol)
   Genes: tyrA
   Rhea 13872, 13870; KEGG R01728; MetaNetX MNXR103121

21. Prephenate dehydratase, EC 4.2.1.91, 4.2.1.51
   H+ + Prephenate -> CO2 + H2O + Phenylpyruvate  (cytosol)
   Genes: pheA
   Rhea 21648, 21649; KEGG R01373; MetaNetX MNXR126086

22. Quinate dehydrogenase, EC 1.1.1.24, 1.1.1.282
   NAD+ + Quinate <-> 3-Dehydroquinate + 2 H+ + NADH  (cytosol)
   Genes: ydiB
   Rhea 22365, 22367; KEGG R01872; MetaNetX MNXR103398

23. Phospho-L-tyrosine phosphatase (periplasmic)
   H2O + Phosphotyrosine -> Phosphate + L-Tyrosine  (periplasm)
   Genes: aphA
   Rhea 30866, 30863; MetaNetX MNXR104998

Subsystem: Tyrosine, Tryptophan, and Phenylalanine Metabolism